MNXR135719: acyl-[acyl-carrier-protein] synthetase  (n-C18:1)

Reaction: diphosphate + AMP + Oleoyl-[acyl-carrier protein] = ATP + octadecenoate + ACP
Not balanced or not checked.
Compounds:
- diphosphate (MNXM11; chebi:33019), HO7P2, charge -3, SMILES [H]OP(=O)([O-])OP(=O)([O-])[O-]
- AMP (MNXM728294; chebi:456215), C10H12N5O7P, charge -2, SMILES NC1=NC=NC2=C1N=CN2[C@@H]1O[C@H](COP(=O)([O-])[O-])[C@@H](O)[C@H]1O
- Oleoyl-[acyl-carrier protein] (MNXM728703; keggC:C01203), C18H33OS*, charge 0, SMILES [*]SC(=O)CCCCCCC/C=C\CCCCCCCC
- ATP (MNXM3; chebi:30616), C10H12N5O13P3, charge -4, SMILES NC1=NC=NC2=C1N=CN2[C@@H]1O[C@H](COP(=O)([O-])OP(=O)([O-])OP(=O)([O-])[O-])[C@@H](O)[C@H]1O
- octadecenoate (MNXM65309; chebi:78049), CO2*, charge -1, SMILES [*]C(=O)[O-]
- ACP (MNXM740696; seedM:cpd11493)
EC numbers: 6.2.1.20 (long-chain-fatty-acid--[acyl-carrier-protein] ligase)

The same reaction in each source database:
- ModelSEED rxn08018 (acyl-[acyl-carrier-protein] synthetase  (n-C18:1); AACPS5; acyl-[acyl-carrier-protein] synthetase (n-C18:1)): ATP + ACP + octadecenoate = PPi + AMP + 2 H+ + Octadecenoyl-ACP
